Pravastatin Action Pathway (SMP0000089, PW000133)

Organism: Homo sapiens
Category: Metabolite Pathway / Drug Action

Description:
Pravastatin inhibits cholesterol synthesis via the mevalonate pathway by inhibiting 3-hydroxy-3-methylglutaryl-coenzyme A (HMG-CoA) reductase. HMG-CoA reductase is the enzyme responsible for the conversion of HMG-CoA to mevalonic acid, the rate-limiting step of cholesterol synthesis by this pathway. Pravastatin bears a chemical resemblance to the reduced HMG-CoA reaction intermediate that is formed during catalysis. Structure-activity relationship studies have demonsotrated that statins bind to HMG-CoA reductase at the same site as the reduced reaction intermediate and are held in place by similar chemical interactions. Cholesterol biosynthesis accounts for approximately 80% of cholesterol in the body; thus, inhibiting this process can significantly lower cholesterol levels. Pravstatin was derived from the microbial transformation of mevastatin, which is a natural compound produced by Penicillium citinium and the first statin ever studied. Unlike lovastatin and simvastatin, pravastatin is relatively hydrophilic and does not require hydrolysis for activation. Increased hydrophilicity accounts for its decreased penetration of lipophilic peripheral cells, increased selectivity for hepatic tissues and decreased side effects relative to simvastatin and lovastatin.

Reactions:
1. 2 Acetyl-CoA <=> Acetoacetyl-CoA + Coenzyme A; enzyme: Acetyl-CoA acetyltransferase, cytosolic (ACAT2); EC 2.3.1.9; in Cytoplasm
2. Water + Acetoacetyl-CoA + Acetyl-CoA => 3-Hydroxy-3-methylglutaryl-CoA + Coenzyme A; in Cytoplasm
3. 3-Hydroxy-3-methylglutaryl-CoA + NADPH => NADP + Mevalonic acid + Coenzyme A; enzyme: 3-hydroxy-3-methylglutaryl-coenzyme A reductase (HMGCR); EC 1.1.1.34; in Endoplasmic Reticulum
4. Adenosine triphosphate + Mevalonic acid => Mevalonic acid-5P + Adenosine diphosphate; enzyme: Mevalonate kinase (MVK); EC 2.7.1.36; in Cytoplasm
5. Adenosine triphosphate + Mevalonic acid-5P => (S)-5-Diphosphomevalonic acid + Adenosine diphosphate; enzyme: Phosphomevalonate kinase (PMVK); EC 2.7.4.2; in Peroxisome
6. Adenosine triphosphate + (S)-5-Diphosphomevalonic acid => Carbon dioxide + Isopentenyl pyrophosphate + Adenosine diphosphate + Phosphate; enzyme: Diphosphomevalonate decarboxylase (MVD); EC 4.1.1.33; in Cytoplasm
7. Isopentenyl pyrophosphate <=> Dimethylallylpyrophosphate; enzyme: Isopentenyl-diphosphate Delta-isomerase 1 (IDI1); EC 5.3.3.2; in Peroxisome
8. Dimethylallylpyrophosphate + Isopentenyl pyrophosphate => Geranyl-PP + Pyrophosphate; enzyme: Farnesyl pyrophosphate synthase (FDPS), Geranylgeranyl pyrophosphate synthase (GGPS1); in Cytoplasm
9. Isopentenyl pyrophosphate + Geranyl-PP => Farnesyl pyrophosphate + Pyrophosphate; enzyme: Geranylgeranyl pyrophosphate synthase (GGPS1), Farnesyl pyrophosphate synthase (FDPS); in Cytoplasm
10. 2 Farnesyl pyrophosphate + NADPH => Squalene + 2 Pyrophosphate + NADP; enzyme: Squalene synthase (FDFT1); EC 2.5.1.21; in Endoplasmic Reticulum Membrane
11. Oxygen + Squalene + NADPH => Water + (S)-2,3-Epoxysqualene + NADP; enzyme: Squalene monooxygenase (SQLE); EC 1.14.13.132; in Endoplasmic Reticulum Membrane
12. (S)-2,3-Epoxysqualene => Lanosterol; enzyme: Lanosterol synthase (LSS); EC 5.4.99.7; in Cytoplasm
13. Lanosterol + NADPH <=> 24,25-Dihydrolanosterol + NADP; enzyme: Delta(24)-sterol reductase (DHCR24); EC 1.3.1.72; in Endoplasmic Reticulum Membrane
14. Lanosterol + 3 Oxygen + 3 NADPH => 4 Water + Formic acid + 4,4-Dimethylcholesta-8,14,24-trienol + 3 NADP; enzyme: Lanosterol 14-alpha demethylase (CYP51A1); EC 1.14.13.70; in Endoplasmic Reticulum Membrane
15. NADPH + 4,4-Dimethylcholesta-8,14,24-trienol => 4,4-Dimethyl-5a-cholesta-8,24-dien-3-b-ol + NADP; enzyme: Delta(14)-sterol reductase (TM7SF2); EC 1.3.1.70; in Endoplasmic Reticulum Membrane
16. 4,4-Dimethyl-5a-cholesta-8,24-dien-3-b-ol + 3 Oxygen + 3 NADPH => 4 Water + 4a-Methylzymosterol-4-carboxylic acid + 3 NADP; enzyme: Methylsterol monooxygenase 1 (MSMO1); EC 1.14.13.72; in Endoplasmic Reticulum Membrane
17. 4a-Methylzymosterol-4-carboxylic acid + NADP => Carbon dioxide + NADPH + 3-Keto-4-methylzymosterol; enzyme: Sterol-4-alpha-carboxylate 3-dehydrogenase, decarboxylating (NSDHL); EC 1.1.1.170; in Endoplasmic Reticulum Membrane
18. NADPH + 3-Keto-4-methylzymosterol => 4a-Methylzymosterol + NADP; enzyme: 3-keto-steroid reductase (HSD17B7); in Endoplasmic Reticulum Membrane
19. 4a-Methylzymosterol => Zymosterol intermediate 2; spontaneous; in Cytoplasm
20. Zymosterol intermediate 2 + NADPH => 5a-Cholest-8-en-3b-ol + NADP; enzyme: Delta(24)-sterol reductase (DHCR24); EC 1.3.1.72; in Endoplasmic Reticulum Membrane
21. Zymosterol intermediate 2 => 5a-Cholesta-7,24-dien-3b-ol; enzyme: 3-beta-hydroxysteroid-Delta(8),Delta(7)-isomerase (EBP); EC 5.3.3.5; in Endoplasmic Reticulum Membrane
22. 5a-Cholesta-7,24-dien-3b-ol + NADPH <=> Lathosterol + NADP; enzyme: Delta(24)-sterol reductase (DHCR24); EC 1.3.1.72; in Endoplasmic Reticulum Membrane
23. Oxygen + Lathosterol + NADPH <=> 2 Water + 7-Dehydrocholesterol + NADP; enzyme: Lathosterol oxidase (SC5D); EC 1.14.21.6; in Endoplasmic Reticulum Membrane
24. 7-Dehydrocholesterol => Vitamin D3; spontaneous; in Cytoplasm
25. 7-Dehydrocholesterol => 8-Dehydrocholesterol; spontaneous; in Cytoplasm
26. NADPH + 7-Dehydrocholesterol => Cholesterol + NADP; enzyme: 3-beta-hydroxysteroid-Delta(8),Delta(7)-isomerase (EBP); EC 5.3.3.5; in Endoplasmic Reticulum Membrane
27. Cholesterol + Fatty acid => Water + Cholesterol Ester; enzyme: Sterol O-acyltransferase 1 (SOAT1) in Peroxisome, Lysosomal acid lipase/cholesteryl ester hydrolase (LIPA); EC 3.1.1.13; in Lysosome
28. Lathosterol => 5a-Cholest-8-en-3b-ol; enzyme: 3-beta-hydroxysteroid-Delta(8),Delta(7)-isomerase (EBP); EC 5.3.3.5; in Endoplasmic Reticulum Membrane
29. 5a-Cholesta-7,24-dien-3b-ol => 7-Dehydrodesmosterol; in Cytoplasm
30. 7-Dehydrodesmosterol + NADPH <=> 7-Dehydrocholesterol + NADP; enzyme: Delta(24)-sterol reductase (DHCR24); EC 1.3.1.72; in Endoplasmic Reticulum Membrane
31. 7-Dehydrodesmosterol => Desmosterol; in Cytoplasm
32. Desmosterol + NADPH <=> Cholesterol + NADP; enzyme: Delta(24)-sterol reductase (DHCR24); EC 1.3.1.72; in Endoplasmic Reticulum Membrane
33. 4,4-Dimethyl-5a-cholesta-8,24-dien-3-b-ol + NADPH => 4,4-Dimethyl-5a-cholesta-8-en-3b-ol + NADP; enzyme: Delta(24)-sterol reductase (DHCR24); EC 1.3.1.72; in Endoplasmic Reticulum Membrane

Regulation:
Pravastatin inhibits (-) 3-Hydroxy-3-methylglutaryl-coenzyme A reductase

Linked pathways:
Butyrate Metabolism (SMP0000073) via Acetoacetyl-CoA; Valine, Leucine, and Isoleucine Degradation (SMP0000032) via Acetyl-CoA; Bile Acid Biosynthesis (SMP0000035) via Cholesterol; Fatty Acid Metabolism (SMP0000051) via Acetyl-CoA; Tryptophan Metabolism (SMP0000063) via Acetyl-CoA; Pyruvate Metabolism (SMP0000060) via Acetoacetyl-CoA, Acetyl-CoA; Steroidogenesis (SMP0000130) via Cholesterol

Proteins:
Squalene monooxygenase (SQLE, Q14534); Lysosomal acid lipase/cholesteryl ester hydrolase (LIPA, P38571); Sterol O-acyltransferase 1 (SOAT1, P35610); Acetyl-CoA acetyltransferase, cytosolic (ACAT2, Q9BWD1); Lanosterol 14-alpha demethylase (CYP51A1, Q16850); Sterol-4-alpha-carboxylate 3-dehydrogenase, decarboxylating (NSDHL, Q15738); Squalene synthase (FDFT1, P37268); Methylsterol monooxygenase 1 (MSMO1, Q15800); Delta(14)-sterol reductase (TM7SF2, O76062); Lathosterol oxidase (SC5D, O75845); Lanosterol synthase (LSS, P48449); 3-keto-steroid reductase (HSD17B7, P56937); Farnesyl pyrophosphate synthase (FDPS, P14324); Geranylgeranyl pyrophosphate synthase (GGPS1, O95749); Mevalonate kinase (MVK, Q03426); Isopentenyl-diphosphate Delta-isomerase 1 (IDI1, Q13907); 3-beta-hydroxysteroid-Delta(8),Delta(7)-isomerase (EBP, Q15125); Delta(24)-sterol reductase (DHCR24, Q15392); Phosphomevalonate kinase (PMVK, Q15126); Diphosphomevalonate decarboxylase (MVD, P53602); 3-hydroxy-3-methylglutaryl-coenzyme A reductase (HMGCR, P04035)

Metabolites:
(S)-2,3-Epoxysqualene; (S)-5-Diphosphomevalonic acid; 24,25-Dihydrolanosterol; 3-Hydroxy-3-methylglutaryl-CoA; 3-Keto-4-methylzymosterol; 4,4-Dimethyl-5a-cholesta-8,24-dien-3-b-ol; 4,4-Dimethyl-5a-cholesta-8-en-3b-ol; 4,4-Dimethylcholesta-8,14,24-trienol; 4a-Methylzymosterol; 4a-Methylzymosterol-4-carboxylic acid; 5a-Cholest-8-en-3b-ol; 5a-Cholesta-7,24-dien-3b-ol; 7-Dehydrocholesterol; 7-Dehydrodesmosterol; 8-Dehydrocholesterol; Acetoacetyl-CoA; Acetyl-CoA; Adenosine diphosphate; Adenosine triphosphate; Carbon dioxide; Cholesterol; Cholesterol Ester; Coenzyme A; Desmosterol; Dimethylallylpyrophosphate; Farnesyl pyrophosphate; Fatty acid; Formic acid; Geranyl-PP; Isopentenyl pyrophosphate; Lanosterol; Lathosterol; Mevalonic acid; Mevalonic acid-5P; NADP; NADPH; Oxygen; Phosphate; Pravastatin; Pyrophosphate; Squalene; Vitamin D3; Water; Zymosterol intermediate 2

References:
PMID 12590887, PMID 22989091, PMID 2991281, PMID 14702039, PMID 7911016, PMID 14574404, PMID 1358203